One subsystem of iEC1368_DH5a, a genome-scale metabolic model of Escherichia coli DH5[alpha]: 278 reactions and 7 genes (part 1 of 2).
The model file names no subsystems; reactions are grouped by the subsystem or pathway that their identifiers have in BiGG, VMH, KEGG or MetaCyc, so a group may be only a fragment of its pathway.

1. 23cUMP transport via diffusion (extracellular to periplasm)
   2',3'-Cyclic UMP [extracellular space] <-> 2',3'-Cyclic UMP [periplasm]
   Genes: PhoE [locus_4404] or OmpF [locus_224] or OmpN [locus_4006] or OmpC [locus_1000]

2. 2,3-diaminopropionate transport via diffusion
   2,3-diaminopropionate [extracellular space] <-> 2,3-diaminopropionate [periplasm]
   Genes: PhoE [locus_4404] or OmpF [locus_224] or OmpN [locus_4006] or OmpC [locus_1000]

3. Meso-2,6-Diaminoheptanedioate transport via diffusion (extracellular to periplasm)
   Meso-2,6-Diaminoheptanedioate [extracellular space] <-> Meso-2,6-Diaminoheptanedioate [periplasm]
   Genes: PhoE [locus_4404] or OmpF [locus_224] or OmpN [locus_4006] or OmpC [locus_1000]

4. (R)-Propane-1,2-diol transport via diffusion (extracellular to periplasm)
   (R)-Propane-1,2-diol [extracellular space] <-> (R)-Propane-1,2-diol [periplasm]
   Genes: PhoE [locus_4404] or OmpF [locus_224] or OmpN [locus_4006] or OmpC [locus_1000]

5. (S)-Propane-1,2-diol transport via diffusion (extracellular to periplasm)
   (S)-Propane-1,2-diol [extracellular space] <-> (S)-Propane-1,2-diol [periplasm]
   Genes: PhoE [locus_4404] or OmpF [locus_224] or OmpN [locus_4006] or OmpC [locus_1000]

6. 23cAMP transport via diffusion (extracellular to periplasm)
   2',3'-Cyclic AMP [extracellular space] <-> 2',3'-Cyclic AMP [periplasm]
   Genes: PhoE [locus_4404] or OmpF [locus_224] or OmpN [locus_4006] or OmpC [locus_1000]

7. 23cCMP transport via diffusion (extracellular to periplasm)
   2',3'-Cyclic CMP [extracellular space] <-> 2',3'-Cyclic CMP [periplasm]
   Genes: PhoE [locus_4404] or OmpF [locus_224] or OmpN [locus_4006] or OmpC [locus_1000]

8. 23cGMP transport via diffusion (extracellular to periplasm)
   2',3'-Cyclic GMP [extracellular space] <-> 2',3'-Cyclic GMP [periplasm]
   Genes: PhoE [locus_4404] or OmpF [locus_224] or OmpN [locus_4006] or OmpC [locus_1000]

9. Acetoacetate transport via diffusion (extracellular to periplasm)
   Acetoacetate [extracellular space] <-> Acetoacetate [periplasm]
   Genes: PhoE [locus_4404] or OmpF [locus_224] or OmpN [locus_4006] or OmpC [locus_1000]

10. Acetaldehyde transport via diffusion (extracellular to periplasm)
   Acetaldehyde [extracellular space] <-> Acetaldehyde [periplasm]
   Genes: PhoE [locus_4404] or OmpF [locus_224] or OmpN [locus_4006] or OmpC [locus_1000]

11. LalaDgluMdap (tripeptide) transport via diffusion (extracellular to periplasm)
   L-alanine-D-glutamate-meso-2,6-diaminoheptanedioate [extracellular space] <-> L-alanine-D-glutamate-meso-2,6-diaminoheptanedioate [periplasm]
   Genes: PhoE [locus_4404] or OmpF [locus_224] or OmpN [locus_4006] or OmpC [locus_1000]

12. 3UMP transport via diffusion (extracellular to periplasm)
   3 UMP [extracellular space] <-> 3 UMP [periplasm]
   Genes: PhoE [locus_4404] or OmpF [locus_224] or OmpN [locus_4006] or OmpC [locus_1000]

13. 4-hydroxyphenylacetaldehyde transport via diffusion (extracellular to periplasm)
   4-Hydroxyphenylacetaldehyde [extracellular space] <-> 4-Hydroxyphenylacetaldehyde [periplasm]
   Genes: PhoE [locus_4404] or OmpF [locus_224] or OmpN [locus_4006] or OmpC [locus_1000]

14. N-acetyl-D-galactosamine 1-phosphate transport via diffusion (extracellular to periplasm)
   N-Acetyl-D-galactosamine 1-phosphate [extracellular space] <-> N-Acetyl-D-galactosamine 1-phosphate [periplasm]
   Genes: PhoE [locus_4404] or OmpF [locus_224] or OmpN [locus_4006] or OmpC [locus_1000]

15. N-acetyl-D-galactosamine transport via diffusion (extracellular to periplasm)
   N-Acetyl-D-galactosamine [extracellular space] <-> N-Acetyl-D-galactosamine [periplasm]
   Genes: PhoE [locus_4404] or OmpF [locus_224] or OmpN [locus_4006] or OmpC [locus_1000]

16. LalaDgluMdapDala (pentapeptide) transport via diffusion (extracellular to periplasm)
   L-alanine-D-glutamate-meso-2,6-diaminoheptanedioate-D-alanine [extracellular space] <-> L-alanine-D-glutamate-meso-2,6-diaminoheptanedioate-D-alanine [periplasm]
   Genes: PhoE [locus_4404] or OmpF [locus_224] or OmpN [locus_4006] or OmpC [locus_1000]

17. N-acetyl-D-glucosamine 1-phosphate transport via diffusion (extracellular to periplasm)
   N-Acetyl-D-glucosamine 1-phosphate [extracellular space] <-> N-Acetyl-D-glucosamine 1-phosphate [periplasm]
   Genes: PhoE [locus_4404] or OmpF [locus_224] or OmpN [locus_4006] or OmpC [locus_1000]

18. 5-Dehydro-D-gluconate transport via diffusion (extracellular to periplasm)
   5-Dehydro-D-gluconate [extracellular space] <-> 5-Dehydro-D-gluconate [periplasm]
   Genes: PhoE [locus_4404] or OmpF [locus_224] or OmpC [locus_1000] or OmpN [locus_4006]

19. N-Acetyl-D-glucosamine transport via diffusion (extracellular to periplasm)
   N-Acetyl-D-glucosamine [extracellular space] <-> N-Acetyl-D-glucosamine [periplasm]
   Genes: PhoE [locus_4404] or OmpF [locus_224] or OmpN [locus_4006] or OmpC [locus_1000]

20. 5-Methylthio-D-ribose transport via proton diffusion (extracellular to periplasm)
   5-Methylthio-D-ribose [extracellular space] <-> 5-Methylthio-D-ribose [periplasm]
   Genes: OmpN [locus_4006] or OmpF [locus_224] or OmpC [locus_1000] or PhoE [locus_4404]

21. N-acetyl-D-mannosamine transport via diffusion (extracellular to periplasm)
   N-Acetyl-D-mannosamine [extracellular space] <-> N-Acetyl-D-mannosamine [periplasm]
   Genes: PhoE [locus_4404] or OmpF [locus_224] or OmpN [locus_4006] or OmpC [locus_1000]

22. N-acetylmuramate transport via diffusion (extracellular to periplasm)
   N-Acetylmuramate [extracellular space] -> N-Acetylmuramate [periplasm]
   Genes: PhoE [locus_4404] or OmpF [locus_224] or OmpN [locus_4006] or OmpC [locus_1000]

23. 4-aminobutyrate transport via diffusion (extracellular to periplasm)
   4-Aminobutanoate [extracellular space] <-> 4-Aminobutanoate [periplasm]
   Genes: PhoE [locus_4404] or OmpF [locus_224] or OmpN [locus_4006] or OmpC [locus_1000]

24. Acetate transport via diffusion (extracellular to periplasm)
   Acetate [extracellular space] <-> Acetate [periplasm]
   Genes: PhoE [locus_4404] or OmpF [locus_224] or OmpN [locus_4006] or OmpC [locus_1000]

25. O-Acetyl-L-serine transport via diffusion (extracellular to periplasm)
   O-Acetyl-L-serine [extracellular space] <-> O-Acetyl-L-serine [periplasm]
   Genes: OmpN [locus_4006] or OmpC [locus_1000] or PhoE [locus_4404] or OmpF [locus_224]

26. Adenine transport via diffusion (extracellular to periplasm)
   Adenine [extracellular space] <-> Adenine [periplasm]
   Genes: PhoE [locus_4404] or OmpF [locus_224] or OmpN [locus_4006] or OmpC [locus_1000]

27. L-alanine transport via diffusion (extracellular to periplasm)
   L-Alanine [extracellular space] <-> L-Alanine [periplasm]
   Genes: PhoE [locus_4404] or OmpF [locus_224] or OmpN [locus_4006] or OmpC [locus_1000]

28. Allantoin transport via diffusion (extracellular to periplasm)
   Allantoin [extracellular space] <-> Allantoin [periplasm]
   Genes: PhoE [locus_4404] or OmpF [locus_224] or OmpN [locus_4006] or OmpC [locus_1000]

29. Dihydroxyphenylacetaldehyde transport via diffusion (extracellular to periplasm)
   3,4-Dihydroxyphenylacetaldehyde [extracellular space] <-> 3,4-Dihydroxyphenylacetaldehyde [periplasm]
   Genes: PhoE [locus_4404] or OmpF [locus_224] or OmpN [locus_4006] or OmpC [locus_1000]

30. 3AMP transport via diffusion (extracellular to periplasm)
   3 AMP [extracellular space] <-> 3 AMP [periplasm]
   Genes: PhoE [locus_4404] or OmpF [locus_224] or OmpN [locus_4006] or OmpC [locus_1000]

31. Allose transport via diffusion (extracellular to periplasm)
   D-Allose [extracellular space] <-> D-Allose [periplasm]
   Genes: PhoE [locus_4404] or OmpF [locus_224] or OmpN [locus_4006] or OmpC [locus_1000]

32. 3CMP transport via diffusion (extracellular to periplasm)
   3 CMP [extracellular space] <-> 3 CMP [periplasm]
   Genes: PhoE [locus_4404] or OmpF [locus_224] or OmpN [locus_4006] or OmpC [locus_1000]

33. Agmatine transport via diffusion (extracellular to periplasm)
   Agmatine [extracellular space] <-> Agmatine [periplasm]
   Genes: PhoE [locus_4404] or OmpF [locus_224] or OmpN [locus_4006] or OmpC [locus_1000]

34. 3GMP transport via diffusion (extracellular to periplasm)
   Guanosine 3 phosphate [extracellular space] <-> Guanosine 3 phosphate [periplasm]
   Genes: OmpF [locus_224] or OmpN [locus_4006] or OmpC [locus_1000] or PhoE [locus_4404]

35. AMP transport via diffusion (extracellular to periplasm)
   AMP [extracellular space] <-> AMP [periplasm]
   Genes: OmpC [locus_1000] or OmpF [locus_224] or OmpN [locus_4006] or PhoE [locus_4404]

36. GlcNAc-anhMurNAc transport via diffusion (extracellular to periplasm)
   N-Acetyl-D-glucosamine(anhydrous)N-Acetylmuramic acid [extracellular space] <-> N-Acetyl-D-glucosamine(anhydrous)N-Acetylmuramic acid [periplasm]
   Genes: PhoE [locus_4404] or OmpF [locus_224] or OmpN [locus_4006] or OmpC [locus_1000]

37. Alpha-ketoglutarate transport via diffusion (extracellular to periplasm)
   2-Oxoglutarate [extracellular space] <-> 2-Oxoglutarate [periplasm]
   Genes: PhoE [locus_4404] or OmpF [locus_224] or OmpN [locus_4006] or OmpC [locus_1000]

38. D-alanyl-D-alanine (DalaDala) transport via diffusion (extracellular to periplasm)
   D-Alanyl-D-alanine [extracellular space] <-> D-Alanyl-D-alanine [periplasm]
   Genes: PhoE [locus_4404] or OmpF [locus_224] or OmpN [locus_4006] or OmpC [locus_1000]

39. Arbutin transport via diffusion (extracellular to periplasm)
   Arbutin [extracellular space] -> Arbutin [periplasm]
   Genes: OmpC [locus_1000] or OmpN [locus_4006] or PhoE [locus_4404] or OmpF [locus_224]

40. L-arabinose transport via diffusion (extracellular to periplasm)
   L-Arabinose [extracellular space] <-> L-Arabinose [periplasm]
   Genes: PhoE [locus_4404] or OmpF [locus_224] or OmpN [locus_4006] or OmpC [locus_1000]

41. Beta-alanine transport via diffusion (extracellular to periplasm)
   Beta-Alanine [extracellular space] <-> Beta-Alanine [periplasm]
   Genes: PhoE [locus_4404] or OmpF [locus_224] or OmpN [locus_4006] or OmpC [locus_1000]

42. L-arginine transport via diffusion (extracellular to periplasm)
   L-Arginine [extracellular space] <-> L-Arginine [periplasm]
   Genes: PhoE [locus_4404] or OmpF [locus_224] or OmpN [locus_4006] or OmpC [locus_1000]

43. 3-hydroxypropionate transport via diffusion (extracellular to periplasm)
   3-Hydroxypropanoate [extracellular space] <-> 3-Hydroxypropanoate [periplasm]
   Genes: OmpN [locus_4006] or OmpF [locus_224] or OmpC [locus_1000] or PhoE [locus_4404]

44. Biotin transport via diffusion (extracellular to periplasm)
   Biotin [extracellular space] <-> Biotin [periplasm]
   Genes: OmpC [locus_1000] or OmpN [locus_4006] or PhoE [locus_4404] or OmpF [locus_224]

45. L-ascorbate transport via diffusion (extracellular to periplasm)
   L-Ascorbate [extracellular space] <-> L-Ascorbate [periplasm]
   Genes: PhoE [locus_4404] or OmpF [locus_224] or OmpN [locus_4006] or OmpC [locus_1000]

46. Butanesulfonate transport via diffusion (extracellular to periplasm)
   Butanesulfonate [extracellular space] <-> Butanesulfonate [periplasm]
   Genes: PhoE [locus_4404] or OmpF [locus_224] or OmpN [locus_4006] or OmpC [locus_1000]

47. Butyrate transport via diffusion (extracellular to periplasm)
   Butyrate (n-C4:0) [extracellular space] <-> Butyrate (n-C4:0) [periplasm]
   Genes: PhoE [locus_4404] or OmpF [locus_224] or OmpN [locus_4006] or OmpC [locus_1000]

48. L-asparagine transport via diffusion (extracellular to periplasm)
   L-Asparagine [extracellular space] <-> L-Asparagine [periplasm]
   Genes: PhoE [locus_4404] or OmpF [locus_224] or OmpN [locus_4006] or OmpC [locus_1000]

49. Calcium (Ca+2) transport via diffusion (extracellular to periplasm), EC 3.6.3.8
   Calcium [extracellular space] <-> Calcium [periplasm]
   Genes: PhoE [locus_4404] or OmpF [locus_224] or OmpN [locus_4006] or OmpC [locus_1000]

50. Arsenite transport via diffusion (extracellular to periplasm)
   Arsenite [extracellular space] <-> Arsenite [periplasm]
   Genes: PhoE [locus_4404] or OmpF [locus_224] or OmpN [locus_4006] or OmpC [locus_1000]

51. Cadmium (Cd+2) transport via diffusion (extracellular to periplasm)
   Cadmium [extracellular space] <-> Cadmium [periplasm]
   Genes: PhoE [locus_4404] or OmpF [locus_224] or OmpN [locus_4006] or OmpC [locus_1000]

52. L-aspartate transport via diffusion (extracellular to periplasm)
   L-Aspartate [extracellular space] <-> L-Aspartate [periplasm]
   Genes: PhoE [locus_4404] or OmpF [locus_224] or OmpN [locus_4006] or OmpC [locus_1000]

53. Citrate transport via diffusion (extracellular to periplasm)
   Citrate [extracellular space] <-> Citrate [periplasm]
   Genes: PhoE [locus_4404] or OmpF [locus_224] or OmpN [locus_4006] or OmpC [locus_1000]

54. L-Cysteinylglycine transport via diffusion (extracellular to periplasm)
   Cys Gly [extracellular space] <-> Cys Gly [periplasm]
   Genes: PhoE [locus_4404] or OmpF [locus_224] or OmpN [locus_4006] or OmpC [locus_1000]

55. Copper (Cu+2) transport via diffusion (extracellular to periplasm)
   Copper [extracellular space] <-> Copper [periplasm]
   Genes: OmpC [locus_1000] or PhoE [locus_4404] or OmpF [locus_224] or OmpN [locus_4006]

56. Choline transport via diffusion (extracellular to periplasm)
   Choline [extracellular space] <-> Choline [periplasm]
   Genes: PhoE [locus_4404] or OmpF [locus_224] or OmpN [locus_4006] or OmpC [locus_1000]

57. Copper (Cu+1) transport via diffusion (extracellular to periplasm)
   Cu+ [extracellular space] <-> Cu+ [periplasm]
   Genes: PhoE [locus_4404] or OmpF [locus_224] or OmpN [locus_4006] or OmpC [locus_1000]

58. Chitobiose transport via diffusion (extracellular to periplasm)
   N,N'-diacetylchitobiose [extracellular space] <-> N,N'-diacetylchitobiose [periplasm]
   Genes: OmpC [locus_1000] or OmpF [locus_224] or OmpN [locus_4006] or PhoE [locus_4404]

59. Cyanide transport via diffusion (extracellular to periplasm)
   Hydrogen cyanide [extracellular space] <-> Hydrogen cyanide [periplasm]
   Genes: PhoE [locus_4404] or OmpF [locus_224] or OmpN [locus_4006] or OmpC [locus_1000]

60. Cyanate transport via diffusion (extracellular to periplasm)
   Cyanate [extracellular space] <-> Cyanate [periplasm]
   Genes: PhoE [locus_4404] or OmpF [locus_224] or OmpN [locus_4006] or OmpC [locus_1000]

61. D-cysteine transport via diffusion (extracellular to periplasm)
   D-Cysteine [extracellular space] <-> D-Cysteine [periplasm]
   Genes: PhoE [locus_4404] or OmpF [locus_224] or OmpN [locus_4006] or OmpC [locus_1000]

62. Decanoate transport via diffusion (extracellular to periplasm)
   Decanoate (n-C10:0) [extracellular space] <-> Decanoate (n-C10:0) [periplasm]
   Genes: PhoE [locus_4404] or OmpF [locus_224] or OmpN [locus_4006] or OmpC [locus_1000]

63. DCMP transport via diffusion (extracellular to periplasm)
   DCMP [extracellular space] <-> DCMP [periplasm]
   Genes: PhoE [locus_4404] or OmpF [locus_224] or OmpN [locus_4006] or OmpC [locus_1000]

64. L-cysteine transport via diffusion (extracellular to periplasm)
   L-Cysteine [extracellular space] <-> L-Cysteine [periplasm]
   Genes: PhoE [locus_4404] or OmpF [locus_224] or OmpN [locus_4006] or OmpC [locus_1000]

65. 2-dehydro-3-deoxy-D-gluconate transport via diffusion (extracellular to periplasm)
   2-Dehydro-3-deoxy-D-gluconate [extracellular space] <-> 2-Dehydro-3-deoxy-D-gluconate [periplasm]
   Genes: OmpF [locus_224] or OmpN [locus_4006] or OmpC [locus_1000] or PhoE [locus_4404]

66. Cytidine transport via diffusion (extracellular to periplasm)
   Cytidine [extracellular space] <-> Cytidine [periplasm]
   Genes: PhoE [locus_4404] or OmpF [locus_224] or OmpN [locus_4006] or OmpC [locus_1000]

67. DGMP transport via diffusion (extracellular to periplasm)
   DGMP [extracellular space] <-> DGMP [periplasm]
   Genes: PhoE [locus_4404] or OmpF [locus_224] or OmpN [locus_4006] or OmpC [locus_1000]

68. Chloride (Cl-1) transport via diffusion (extracellular to periplasm)
   Chloride [extracellular space] <-> Chloride [periplasm]
   Genes: PhoE [locus_4404] or OmpF [locus_224] or OmpN [locus_4006] or OmpC [locus_1000]

69. Deoxyguanosine transport via diffusion (extracellular to periplasm)
   Deoxyguanosine [extracellular space] <-> Deoxyguanosine [periplasm]
   Genes: PhoE [locus_4404] or OmpF [locus_224] or OmpN [locus_4006] or OmpC [locus_1000]

70. D-lactate transport via diffusion (extracellular to periplasm)
   D-Lactate [extracellular space] <-> D-Lactate [periplasm]
   Genes: PhoE [locus_4404] or OmpF [locus_224] or OmpN [locus_4006] or OmpC [locus_1000]

71. Dihydroxyacetone transport via diffusion (extracellular to periplasm)
   Dihydroxyacetone [extracellular space] <-> Dihydroxyacetone [periplasm]
   Genes: PhoE [locus_4404] or OmpF [locus_224] or OmpN [locus_4006] or OmpC [locus_1000]

72. CMP transport via diffusion (extracellular to periplasm)
   CMP [extracellular space] <-> CMP [periplasm]
   Genes: PhoE [locus_4404] or OmpF [locus_224] or OmpN [locus_4006] or OmpC [locus_1000]

73. Chloramphenicol transport via diffusion (extracellular to periplasm)
   Chloramphenicol [extracellular space] <-> Chloramphenicol [periplasm]
   Genes: OmpN [locus_4006] or OmpC [locus_1000] or OmpF [locus_224] or PhoE [locus_4404]

74. D-Alanine transport via diffusion (extracellular to periplasm)
   D-Alanine [extracellular space] <-> D-Alanine [periplasm]
   Genes: PhoE [locus_4404] or OmpF [locus_224] or OmpN [locus_4006] or OmpC [locus_1000]

75. CO2 transport via diffusion (extracellular to periplasm)
   CO2 [extracellular space] <-> CO2 [periplasm]
   Genes: PhoE [locus_4404] or OmpF [locus_224] or OmpN [locus_4006] or OmpC [locus_1000]

76. DAMP transport via diffusion (extracellular to periplasm)
   DAMP [extracellular space] <-> DAMP [periplasm]
   Genes: PhoE [locus_4404] or OmpF [locus_224] or OmpN [locus_4006] or OmpC [locus_1000]

77. 1,5-Diaminopentane transport via diffusion (extracellular to periplasm)
   1,5-Diaminopentane [extracellular space] <-> 1,5-Diaminopentane [periplasm]
   Genes: PhoE [locus_4404] or OmpF [locus_224] or OmpN [locus_4006] or OmpC [locus_1000]

78. Dimethyl sulfoxide transport via diffusion (extracellular to periplasm)
   Dimethyl sulfoxide [extracellular space] <-> Dimethyl sulfoxide [periplasm]
   Genes: PhoE [locus_4404] or OmpF [locus_224] or OmpN [locus_4006] or OmpC [locus_1000]

79. Cobalt (Co+2) transport via diffusion (extracellular to periplasm)
   Co2+ [extracellular space] <-> Co2+ [periplasm]
   Genes: PhoE [locus_4404] or OmpF [locus_224] or OmpN [locus_4006] or OmpC [locus_1000]

80. Dimethyl sulfide transport via diffusion (extracellular to periplasm)
   Dimethyl sulfide [extracellular space] <-> Dimethyl sulfide [periplasm]
   Genes: PhoE [locus_4404] or OmpF [locus_224] or OmpN [locus_4006] or OmpC [locus_1000]

81. DIMP transport via diffusion (extracellular to periplasm)
   DIMP C10H12N4O7P [extracellular space] <-> DIMP C10H12N4O7P [periplasm]
   Genes: PhoE [locus_4404] or OmpF [locus_224] or OmpN [locus_4006] or OmpC [locus_1000]

82. Deoxyinosine transport via diffusion (extracellular to periplasm)
   Deoxyinosine [extracellular space] <-> Deoxyinosine [periplasm]
   Genes: PhoE [locus_4404] or OmpF [locus_224] or OmpN [locus_4006] or OmpC [locus_1000]

83. Dopamine transport via diffusion (extracellular to periplasm)
   Dopamine [extracellular space] <-> Dopamine [periplasm]
   Genes: PhoE [locus_4404] or OmpF [locus_224] or OmpN [locus_4006] or OmpC [locus_1000]

84. Doxorubicin transport via diffusion (extracellular to periplasm)
   Doxorubicin [extracellular space] <-> Doxorubicin [periplasm]
   Genes: OmpN [locus_4006] or OmpC [locus_1000] or OmpF [locus_224] or PhoE [locus_4404]

85. D-serine transport via diffusion (extracellular to periplasm)
   D-Serine [extracellular space] <-> D-Serine [periplasm]
   Genes: PhoE [locus_4404] or OmpF [locus_224] or OmpN [locus_4006] or OmpC [locus_1000]

86. DTMP transport via diffusion (extracellular to periplasm)
   DTMP [extracellular space] <-> DTMP [periplasm]
   Genes: PhoE [locus_4404] or OmpF [locus_224] or OmpN [locus_4006] or OmpC [locus_1000]

87. DUMP transport via diffusion (extracellular to periplasm)
   DUMP [extracellular space] <-> DUMP [periplasm]
   Genes: PhoE [locus_4404] or OmpF [locus_224] or OmpN [locus_4006] or OmpC [locus_1000]

88. Ethanolamine transport via diffusion (extracellular)
   Ethanolamine [extracellular space] <-> Ethanolamine [periplasm]
   Genes: PhoE [locus_4404] or OmpF [locus_224] or OmpN [locus_4006] or OmpC [locus_1000]

89. Ethanesulfonate transport via diffusion (extracellular to periplasm)
   Ethanesulfonate [extracellular space] <-> Ethanesulfonate [periplasm]
   Genes: PhoE [locus_4404] or OmpF [locus_224] or OmpN [locus_4006] or OmpC [locus_1000]

90. Ethanol transport via diffusion (extracellular to periplasm)
   Ethanol [extracellular space] <-> Ethanol [periplasm]
   Genes: PhoE [locus_4404] or OmpF [locus_224] or OmpN [locus_4006] or OmpC [locus_1000]

91. Fructose 6-phosphate transport via diffusion (extracellular to periplasm)
   D-Fructose 6-phosphate [extracellular space] <-> D-Fructose 6-phosphate [periplasm]
   Genes: PhoE [locus_4404] or OmpF [locus_224] or OmpN [locus_4006] or OmpC [locus_1000]

92. Formaldehyde transport via diffusion (extracellular to periplasm)
   Formaldehyde [extracellular space] <-> Formaldehyde [periplasm]
   Genes: PhoE [locus_4404] or OmpF [locus_224] or OmpN [locus_4006] or OmpC [locus_1000]

93. Iron (II) transport via diffusion (extracellular to periplasm)
   Fe2+ [extracellular space] <-> Fe2+ [periplasm]
   Genes: PhoE [locus_4404] or OmpF [locus_224] or OmpN [locus_4006] or OmpC [locus_1000]

94. Formate transport via diffusion (extracellular to periplasm)
   Formate [extracellular space] <-> Formate [periplasm]
   Genes: PhoE [locus_4404] or OmpF [locus_224] or OmpN [locus_4006] or OmpC [locus_1000]

95. Iron (III) transport via diffusion (extracellular to periplasm)
   Iron (Fe3+) [extracellular space] <-> Iron (Fe3+) [periplasm]
   Genes: PhoE [locus_4404] or OmpF [locus_224] or OmpN [locus_4006] or OmpC [locus_1000]

96. D-carnitine transport via diffusion (extracellular to periplasm)
   D-Carnitine [extracellular space] <-> D-Carnitine [periplasm]
   Genes: OmpN [locus_4006] or OmpC [locus_1000] or OmpF [locus_224] or PhoE [locus_4404]

97. Fructoselysine transporter via diffusion (extracellular)
   Fructoselysine [extracellular space] <-> Fructoselysine [periplasm]
   Genes: PhoE [locus_4404] or OmpF [locus_224] or OmpN [locus_4006] or OmpC [locus_1000]

98. D-fructuronate transport via diffusion (extracellular)
   D-Fructuronate [extracellular space] <-> D-Fructuronate [periplasm]
   Genes: PhoE [locus_4404] or OmpF [locus_224] or OmpN [locus_4006] or OmpC [locus_1000]

99. D-fructose transport via diffusion (extracellular to periplasm)
   D-Fructose [extracellular space] <-> D-Fructose [periplasm]
   Genes: PhoE [locus_4404] or OmpF [locus_224] or OmpN [locus_4006] or OmpC [locus_1000]

100. L-fucose transport via diffusion (extracellular to periplasm)
   L-Fucose [extracellular space] <-> L-Fucose [periplasm]
   Genes: PhoE [locus_4404] or OmpF [locus_224] or OmpN [locus_4006] or OmpC [locus_1000]

101. Fumarate transport via diffusion (extracellular to periplasm)
   Fumarate [extracellular space] <-> Fumarate [periplasm]
   Genes: PhoE [locus_4404] or OmpF [locus_224] or OmpN [locus_4006] or OmpC [locus_1000]

102. Fusidic acid transport via diffusion (extracellular to periplasm)
   Fusidic acid [extracellular space] <-> Fusidic acid [periplasm]
   Genes: OmpN [locus_4006] or OmpC [locus_1000] or OmpF [locus_224] or PhoE [locus_4404]

103. L-carnitine transport via diffusion (extracellular to periplasm)
   L-Carnitine [extracellular space] <-> L-Carnitine [periplasm]
   Genes: PhoE [locus_4404] or OmpF [locus_224] or OmpN [locus_4006] or OmpC [locus_1000]

104. D-glucose 1-phosphate transport via diffusion
   D-Glucose 1-phosphate [extracellular space] <-> D-Glucose 1-phosphate [periplasm]
   Genes: PhoE [locus_4404] or OmpF [locus_224] or OmpN [locus_4006] or OmpC [locus_1000]

105. Cytosine transport via diffusion (extracellular to periplasm)
   Cytosine [extracellular space] <-> Cytosine [periplasm]
   Genes: PhoE [locus_4404] or OmpF [locus_224] or OmpN [locus_4006] or OmpC [locus_1000]

106. D-gluconate transport via diffusion (extracellular to periplasm)
   D-Gluconate [extracellular space] <-> D-Gluconate [periplasm]
   Genes: PhoE [locus_4404] or OmpF [locus_224] or OmpN [locus_4006] or OmpC [locus_1000]

107. Glycero-3-phosphocholine transport via diffusion (extracellular to periplasm)
   Sn-Glycero-3-phosphocholine [extracellular space] <-> Sn-Glycero-3-phosphocholine [periplasm]
   Genes: PhoE [locus_4404] or OmpF [locus_224] or OmpN [locus_4006] or OmpC [locus_1000]

108. Glycero-3-phospho-1-inositol transport via diffusion (extracellular to periplasm)
   Sn-Glycero-3-phospho-1-inositol [extracellular space] <-> Sn-Glycero-3-phospho-1-inositol [periplasm]
   Genes: PhoE [locus_4404] or OmpF [locus_224] or OmpN [locus_4006] or OmpC [locus_1000]

109. Glycerophosphserine transport via diffusion (extracellular to periplasm)
   Glycerophosphoserine [extracellular space] <-> Glycerophosphoserine [periplasm]
   Genes: PhoE [locus_4404] or OmpF [locus_224] or OmpN [locus_4006] or OmpC [locus_1000]

110. Glycero-3-phosphoethanolamine transport via diffusion (extracellular to periplasm)
   Sn-Glycero-3-phosphoethanolamine [extracellular space] <-> Sn-Glycero-3-phosphoethanolamine [periplasm]
   Genes: OmpF [locus_224] or OmpN [locus_4006] or OmpC [locus_1000] or PhoE [locus_4404]

111. Glycerophoglycerol transport via diffusion (extracellular to periplasm)
   Glycerophosphoglycerol [extracellular space] <-> Glycerophosphoglycerol [periplasm]
   Genes: PhoE [locus_4404] or OmpF [locus_224] or OmpN [locus_4006] or OmpC [locus_1000]

112. Glucose 6-phosphate transport via diffusion (extracellular to periplasm)
   D-Glucose 6-phosphate [extracellular space] <-> D-Glucose 6-phosphate [periplasm]
   Genes: PhoE [locus_4404] or OmpF [locus_224] or OmpN [locus_4006] or OmpC [locus_1000]

113. D-galactose 1-phosphate transport via diffusion (extracellular to periplasm)
   Alpha-D-Galactose 1-phosphate [extracellular space] <-> Alpha-D-Galactose 1-phosphate [periplasm]
   Genes: PhoE [locus_4404] or OmpF [locus_224] or OmpN [locus_4006] or OmpC [locus_1000]

114. Beta D-galactose transport via diffusion (extracellular to periplasm)
   Beta D-Galactose [extracellular space] <-> Beta D-Galactose [periplasm]
   Genes: PhoE [locus_4404] or OmpF [locus_224] or OmpN [locus_4006] or OmpC [locus_1000]

115. Glycolate transport via diffusion (extracellular to periplasm)
   Glycolate [extracellular space] <-> Glycolate [periplasm]
   Genes: PhoE [locus_4404] or OmpF [locus_224] or OmpN [locus_4006] or OmpC [locus_1000]

116. L-galactonate transport via diffusion (extracellular to periplasm)
   L-Galactonate [extracellular space] <-> L-Galactonate [periplasm]
   Genes: OmpC [locus_1000] or OmpN [locus_4006] or OmpF [locus_224] or PhoE [locus_4404]

117. Glycerol transport via diffusion (extracellular to periplasm)
   Glycerol [extracellular space] <-> Glycerol [periplasm]
   Genes: PhoE [locus_4404] or OmpF [locus_224] or OmpN [locus_4006] or OmpC [locus_1000]

118. D-galactonate transport via diffusion (extracellular to periplasm)
   D-Galactonate [extracellular space] <-> D-Galactonate [periplasm]
   Genes: PhoE [locus_4404] or OmpF [locus_224] or OmpN [locus_4006] or OmpC [locus_1000]

119. D-galactarte transport via diffusion (extracellular to periplasm)
   D-Galactarate [extracellular space] <-> D-Galactarate [periplasm]
   Genes: PhoE [locus_4404] or OmpF [locus_224] or OmpN [locus_4006] or OmpC [locus_1000]

120. Galactitol transport via diffusion (extracellular to periplasm)
   Galactitol [extracellular space] <-> Galactitol [periplasm]
   Genes: PhoE [locus_4404] or OmpF [locus_224] or OmpN [locus_4006] or OmpC [locus_1000]

121. Glycine transport via diffusion (extracellular to periplasm)
   Glycine [extracellular space] <-> Glycine [periplasm]
   Genes: PhoE [locus_4404] or OmpF [locus_224] or OmpN [locus_4006] or OmpC [locus_1000]

122. D-galacturonate transport via diffusion (extracellular to periplasm)
   D-Galacturonate [extracellular space] <-> D-Galacturonate [periplasm]
   Genes: PhoE [locus_4404] or OmpF [locus_224] or OmpN [locus_4006] or OmpC [locus_1000]

123. D-galactose transport via diffusion (extracellular to periplasm)
   D-Galactose [extracellular space] <-> D-Galactose [periplasm]
   Genes: PhoE [locus_4404] or OmpF [locus_224] or OmpN [locus_4006] or OmpC [locus_1000]

124. D-glucosamine 6-phosphate transport via diffusion (extracellular to periplasm)
   D-Glucosamine 6-phosphate [extracellular space] <-> D-Glucosamine 6-phosphate [periplasm]
   Genes: PhoE [locus_4404] or OmpF [locus_224] or OmpN [locus_4006] or OmpC [locus_1000]

125. GMP transport via diffusion (extracellular to periplasm)
   GMP [extracellular space] <-> GMP [periplasm]
   Genes: OmpN [locus_4006] or OmpC [locus_1000] or PhoE [locus_4404] or OmpF [locus_224]

126. D-glucarate transport via diffusion (extracellular to periplasm)
   D-Glucarate [extracellular space] <-> D-Glucarate [periplasm]
   Genes: PhoE [locus_4404] or OmpF [locus_224] or OmpN [locus_4006] or OmpC [locus_1000]

127. D-glucosamine transport via diffusion (extracellular to periplasm)
   D-Glucosamine [extracellular space] <-> D-Glucosamine [periplasm]
   Genes: PhoE [locus_4404] or OmpF [locus_224] or OmpN [locus_4006] or OmpC [locus_1000]

128. Gamma-butyrobetaine transport via diffusion (extracellular to periplasm)
   Gamma-butyrobetaine [extracellular space] <-> Gamma-butyrobetaine [periplasm]
   Genes: PhoE [locus_4404] or OmpF [locus_224] or OmpN [locus_4006] or OmpC [locus_1000]

129. GDP transport via diffusion (extracellular to periplasm)
   GDP [extracellular space] <-> GDP [periplasm]
   Genes: OmpN [locus_4006] or OmpC [locus_1000] or OmpF [locus_224] or PhoE [locus_4404]

130. Guanosine transport via diffusion (extracellular to periplasm)
   Guanosine [extracellular space] <-> Guanosine [periplasm]
   Genes: PhoE [locus_4404] or OmpF [locus_224] or OmpN [locus_4006] or OmpC [locus_1000]

131. Glutathione (ox) transport via diffusion (extracellular to periplasm)
   Oxidized glutathione [extracellular space] <-> Oxidized glutathione [periplasm]
   Genes: PhoE [locus_4404] or OmpF [locus_224] or OmpN [locus_4006] or OmpC [locus_1000]

132. D-glucuronate 1-phosphate transport via diffusion (extracellular to periplasm)
   D-Glucuronate 1-phosphate [extracellular space] <-> D-Glucuronate 1-phosphate [periplasm]
   Genes: PhoE [locus_4404] or OmpF [locus_224] or OmpN [locus_4006] or OmpC [locus_1000]

133. Glutathione transport via diffusion (extracellular to periplasm)
   Reduced glutathione [extracellular space] <-> Reduced glutathione [periplasm]
   Genes: PhoE [locus_4404] or OmpF [locus_224] or OmpN [locus_4006] or OmpC [locus_1000]

134. D-glucuronat transport via diffusion (extracellular to periplasm)
   D-Glucuronate [extracellular space] <-> D-Glucuronate [periplasm]
   Genes: PhoE [locus_4404] or OmpF [locus_224] or OmpN [locus_4006] or OmpC [locus_1000]

135. Hydrogen peroxide transport via diffusion (external)
   Hydrogen peroxide [extracellular space] <-> Hydrogen peroxide [periplasm]
   Genes: PhoE [locus_4404] or OmpF [locus_224] or OmpN [locus_4006] or OmpC [locus_1000]

136. H2O transport via diffusion (extracellular to periplasm)
   H2O [extracellular space] <-> H2O [periplasm]
   Genes: OmpA [locus_253] or OmpL [locus_4235] or OmpC [locus_1000] or PhoE [locus_4404] or OmpG [locus_3249] or OmpN [locus_4006] or OmpF [locus_224] (can also be spontaneous)

137. H2s transport via diffusion (extracellular to periplasm)
   Hydrogen sulfide [extracellular space] <-> Hydrogen sulfide [periplasm]
   Genes: PhoE [locus_4404] or OmpF [locus_224] or OmpN [locus_4006] or OmpC [locus_1000]

138. GTP transport via diffusion (extracellular to periplasm)
   GTP [extracellular space] <-> GTP [periplasm]
   Genes: PhoE [locus_4404] or OmpF [locus_224] or OmpN [locus_4006] or OmpC [locus_1000]

Subsystem: Transport, Outer Membrane Porin